docosahexaenoate metabolites biosynthesis

Organisms with evidence: Homo sapiens
Source: MetaCyc
The source copy stores no step order; order and directions below are inferred from shared metabolites.

Identifier: PWY-8400
Synonyms: DHA metabolites biosynthesis
Pathway class: Fatty Acid and Lipid Biosynthesis
Expected taxonomic range: Eukaryota

Reaction steps:
1. a [glycerolipid]-(4Z,7Z,10Z,13Z,16Z,19Z)-docosahexaenoate + H2O => (4Z,7Z,10Z,13Z,16Z,19Z)-docosahexaenoate + a glycerolipid + H+ (EC 3.1.1.4; RXN-16138)
   no enzyme is linked to this step in the database
2. (4Z,7Z,10Z,13Z,16Z,19Z)-docosahexaenoate + oxygen => 17S-hydroperoxydocosahexaenoate (EC 1.13.11.33; RXN66-510)
   enzyme: 17S-H(p)DHA synthase [Homo sapiens], encoded by ALOX15 (P16050); located in plasma membrane (sensu Animalia)
3. 17S-hydroperoxydocosahexaenoate + 2 glutathione => (17S)-hydroxydocosahexaenoate + glutathione disulfide + H2O (EC 1.11.1.12; RXN-16206)
   enzyme: phospholipid-hydroperoxide glutathione peroxidase GPX4, gene not recorded
4. (17S)-hydroxydocosahexaenoate + oxygen => (7S,17S)-17-hydroxy-7-hydroperoxydocosahexaenoate (EC 1.13.11.34; RXN66-511)
   enzyme: (17S)-hydroxydocosahexaenoate 7-lipoxygenase [Homo sapiens], encoded by ALOX5 (P09917)
5. (7S,17S)-17-hydroxy-7-hydroperoxydocosahexaenoate => 7,8-epoxy-17S-hydroxy-docosahexaenoate + H2O (EC 1.13.11.34; RXN66-514)
   enzyme: (17S)-hydroxydocosahexaenoate 7-lipoxygenase [Homo sapiens], encoded by ALOX5 (P09917)
6. 7,8-epoxy-17S-hydroxy-docosahexaenoate + H2O => resolvin D1 (EC 3.3.2.-; RXN66-515)
   no enzyme is linked to this step in the database
7. 7,8-epoxy-17S-hydroxy-docosahexaenoate + H2O => resolvin D2 (EC 3.3.2.-; RXN66-516)
   no enzyme is linked to this step in the database
   follows step 5
8. (4Z,7Z,10Z,13Z,16Z,19Z)-docosahexaenoate + oxygen + a reduced unknown electron carrier => (17R)-hydroxydocosahexaenoate + H2O + an oxidized unknown electron carrier (EC 1.14.99.-; RXN66-498)
   enzyme: 17R-hydroperoxy DHA synthase [Homo sapiens], encoded by PTGS2 (P35354); located in membrane, cytoplasm
   follows step 1
9. (17R)-hydroxydocosahexaenoate + oxygen => (7S,17R)-17-hydroxy-7-hydroperoxydocosahexaenoate (EC 1.13.11.34; RXN66-499)
   enzyme: (17R)-hydroxydocosahexaenoate 7-lipoxygenase [Homo sapiens], encoded by ALOX5 (P09917)
10. (7S,17R)-17-hydroxy-7-hydroperoxydocosahexaenoate => 7(8)-epoxy-17R-hydroxy-docosahexaenoate + H2O (EC 1.13.11.34; RXN66-500)
   enzyme: (17R)-hydroxydocosahexaenoate 7-lipoxygenase [Homo sapiens], encoded by ALOX5 (P09917)
11. 7(8)-epoxy-17R-hydroxy-docosahexaenoate + H2O => aspirin triggered resolvin D2 (EC 3.3.2.-; RXN66-502)
   no enzyme is linked to this step in the database
12. (4Z,7Z,10Z,13Z,16Z,19Z)-docosahexaenoate + oxygen => (14S)-HpDHA (EC 1.13.11.31; RXN-23009)
   enzyme: docosahexaenoate (14S)-lipoxygenase, gene not recorded
   follows step 1
13. (14S)-HpDHA => (13S,14S)-epoxy-maresin + H2O (EC 1.13.11.31; RXN-23010)
   enzyme: (14S)-HpDHE hydrolase, gene not recorded
14. (13S,14S)-epoxy-maresin + H2O => maresin 1 (EC 3.3.2.10; RXN-23020)
   no enzyme is linked to this step in the database
15. 17S-hydroperoxydocosahexaenoate => (16S,17S)-epoxy-protectin + H2O (EC 1.13.11.33; RXN-23005)
   enzyme: (17S)-HpDHA hydrolase, gene not recorded
   follows step 2
16. (16S,17S)-epoxy-protectin + H2O => protectin D1 (RXN-23024)
   no enzyme is linked to this step in the database
17. 17S-hydroperoxydocosahexaenoate + oxygen => (10S,17S)-diHpDHA (EC 1.13.11.33; RXN-23029)
   enzyme: (17S)-HpDHA (10S)-lipoxygenase, gene not recorded
   follows step 2
18. (10S,17S)-diHpDHA + 4 glutathione => protectin DX + 2 glutathione disulfide + 2 H2O (EC 1.11.1.12; RXN-23030)
   enzyme: phospholipid-hydroperoxide glutathione peroxidase GPX4, gene not recorded
19. (4Z,7Z,10Z,13Z,16Z,19Z)-docosahexaenoate + oxygen + a reduced [NADPH-hemoprotein reductase] => 19(20)-EpDPE + H2O + an oxidized [NADPH-hemoprotein reductase] (EC 1.14.14.-; RXN66-667)
   enzyme: docosahexaenoate 19,20-epoxidase, gene not recorded
   follows step 1
20. 19(20)-EpDPE + H2O => 19,20-DiHDPE (EC 3.3.2.10; RXN-23500)
   no enzyme is linked to this step in the database
21. (4Z,7Z,10Z,13Z,16Z,19Z)-docosahexaenoate + oxygen => (4S)-HpDHA (EC 1.13.11.34; RXN-23501)
   enzyme: 5-lipoxygenase, gene not recorded
   follows step 1
22. (4S)-HpDHA + 2 glutathione => 4-HDoHE + glutathione disulfide + H2O (EC 1.11.1.12; RXN-23503)
   enzyme: phospholipid-hydroperoxide glutathione peroxidase GPX4, gene not recorded
23. (4Z,7Z,10Z,13Z,16Z,19Z)-docosahexaenoate + oxygen => (7S)-HpDHA (EC 1.13.11.34; RXN-23007)
   enzyme: 5-lipoxygenase, gene not recorded
   follows step 1
24. (7S)-HpDHA + 2 glutathione => 7-HDoHE + glutathione disulfide + H2O (EC 1.11.1.12; RXN-23504)
   enzyme: phospholipid-hydroperoxide glutathione peroxidase GPX4, gene not recorded
25. (4Z,7Z,10Z,13Z,16Z,19Z)-docosahexaenoate + oxygen => (11S)-HpDHA (EC 1.13.11.31; RXN-23505)
   no enzyme is linked to this step in the database
   follows step 1
26. (11S)-HpDHA + 2 glutathione => 11-HDoHE + glutathione disulfide + H2O (EC 1.11.1.12; RXN-23506)
   no enzyme is linked to this step in the database
27. (14S)-HpDHA + 2 glutathione + H+ => (14S)-HDoHE + H2O + glutathione disulfide (EC 1.11.1.12; RXN-23021)
   enzyme: phospholipid-hydroperoxide glutathione peroxidase GPX4, gene not recorded
   follows step 12
28. (4Z,7Z,10Z,13Z,16Z,19Z)-docosahexaenoate + a reduced [NADPH-hemoprotein reductase] + oxygen => 16(17)-EpDPE + an oxidized [NADPH-hemoprotein reductase] + H2O (EC 1.14.14.-; RXN-23498)
   no enzyme is linked to this step in the database
   follows step 1
29. (4Z,7Z,10Z,13Z,16Z,19Z)-docosahexaenoate + oxygen + a reduced unknown electron carrier => 10-HDoHE + H2O + an oxidized unknown electron carrier (RXN-23510; spontaneous)
   follows step 1
30. (4Z,7Z,10Z,13Z,16Z,19Z)-docosahexaenoate + oxygen + a reduced unknown electron carrier => 20-HDoHE + H2O + an oxidized unknown electron carrier (RXN-23511; spontaneous)
   follows step 1
31. (4Z,7Z,10Z,13Z,16Z,19Z)-docosahexaenoate + oxygen + a reduced unknown electron carrier + H+ => 13-HDoHE + H2O + an oxidized unknown electron carrier (EC 1.14.99.-; RXN-23023)
   enzyme: COX2, gene not recorded
   follows step 1

Genes (3): ALOX15, ALOX5, PTGS2
